Organism: Mycobacterium sp. (strain MCS)

Sub-pathway: 1-deoxy-D-xylulose 5-phosphate from D-glyceraldehyde 3-phosphate and pyruvate
Step 1 of 1: 1-deoxy-D-xylulose-5-phosphate synthase, gene dxs (Mmcs_2208), UniProt Q1B9W8, EC 2.2.1.7
  D-glyceraldehyde 3-phosphate + pyruvate + H(+) = 1-deoxy-D-xylulose 5-phosphate + CO2 [RHEA:12605]
  Cofactors: Mg(2+), thiamine diphosphate
  Evidence for the pathway: by sequence model

Pathway: 1-deoxy-D-xylulose 5-phosphate biosynthesis (metabolic intermediate biosynthesis) in Mycobacterium sp. (strain MCS).
